# Proliferating cell nuclear antigen (PCNA, UniProt P12004)

Organism: Homo sapiens

## Regulation
CDC2-PCNA-CCNB1-GADD45B complex activates (+) [G1/S-specific cyclin-D1:Cyclin-dependent kinase 4:Proliferating cell nuclear antigen]
Proliferating cell nuclear antigen activates (+) [G1/S-specific cyclin-D1:Cyclin-dependent kinase 4:Proliferating cell nuclear antigen]
[G1/S-specific cyclin-D1:Cyclin-dependent kinase 4:Proliferating cell nuclear antigen] activates (+) [Retinoblastoma-associated protein:Transcription factor E2F1]
[Cyclin-dependent kinase 2:Proliferating cell nuclear antigen:G1/S-specific cyclin-E1] activates (+) [Retinoblastoma-associated protein:Transcription factor E2F1]